Actl7b (MGI:MGI:1343053)
Organism: Mus musculus
Type: Gene Ontology causal activity model

Other statements:
- Actl7b (located in cytoplasm (part of spermatid)) [PMID 12672658]